Models for selenocysteine incorporation

Organism: Plasmodium falciparum 3D7
Source: Malaria Parasite Metabolic Pathways (MPMP)

Proteins in the map:
- PF3D7_0309700: SECIS-binding protein 2, putative

Category: Biochemistry > Amino acid metabolism
